Reaction class: C5x-C6a:C1x+*-*+O6a:C1y+O5x-C1y+O6a; N1y-N1x:C1x-*:C1x+C1y-C1x+C1y
KEGG reaction class RC02176 (atom-type changes at the reaction centre, the different atoms and the matched atoms)

[Substrate-product pairs]
L-Pipecolate / 1-Indolizidinone

[Reactions]
L-Pipecolate <=> 1-Indolizidinone (R08415)

[Pathways]
Tropane, piperidine and pyridine alkaloid biosynthesis (rn00960)
Biosynthesis of secondary metabolites (rn01110)
